LIPT2 (Homo sapiens): relations recorded in Comparative Toxicogenomics Database

LIPT2 is affected by Delta(9)-tetrahydrocannabinol [PMID 29691375]; N(alpha)-methyl-L-tryptophan [PMID 31054353]; acrylamide [PMID 32763439]; cisplatin [PMID 27392435]; iron dichloride [PMID 35984750]; propanal [PMID 26079696]; sodium arsenite [PMID 29319823]; urethane [PMID 28818685].